Pathway: UMP biosynthesis via salvage pathway
Organism: Pseudarthrobacter chlorophenolicus (strain ATCC 700700 / DSM 12829 / CIP 107037 / JCM 12360 / KCTC 9906 / NCIMB 13794 / A6) (Arthrobacter chlorophenolicus)

Class: Pyrimidine metabolism

Sub-pathway: UMP from uracil
Step 1 of 1: Uracil phosphoribosyltransferase, gene upp (Achl_0800), UniProt B8HCL2, EC 2.4.2.9
  UMP + diphosphate = 5-phospho-alpha-D-ribose 1-diphosphate + uracil [RHEA:13017]
  Cofactors: Mg(2+)
  Regulation: Allosterically activated by GTP.
  Evidence for the pathway: by sequence model
